A lipid-related gene of Arabidopsis thaliana (LIPID MAPS Proteome Database).

EC Number: 2.7.1.40
Summary: encodes a chloroplast pyruvate kinase alpha subunit. Important for seed oil biosynthesis. Ubiquitously expressed, with significantly increased expression in maturing seeds.
Biophysicochemical Properties: pH dependence: Optimum pH is 7.8-8.2. {ECO:0000269 PubMed:17557808, ECO:0000269 PubMed:17892448};
Catalytic Activity: ATP + pyruvate = ADP + phosphoenolpyruvate.
Cofactor: Name=K(+); Xref=ChEBI:CHEBI:29103; Evidence={ECO:0000269 PubMed:17557808};
Cofactor: Name=Mg(2+); Xref=ChEBI:CHEBI:18420; Evidence={ECO:0000269 PubMed:17557808};
Disruption Phenotype: Reduced plastidial pyruvate kinase activity and altered seed oil content leading to wrinkled seeds, retarded embryo elongation and reduced seed germination. {ECO:0000269 PubMed:17892448, ECO:0000269 PubMed:17965177}.
Function: Required for plastidial pyruvate kinase activity. Involved in seed oil accumulation, embryo development and seed storage compounds mobilization upon germination. {ECO:0000269 PubMed:17892448, ECO:0000269 PubMed:17965177}.
Induction: Induced by cadmium. {ECO:0000269 PubMed:16502469}.
Pathway: Carbohydrate degradation; glycolysis; pyruvate from D- glyceraldehyde 3-phosphate: step 5/5.
Similarity: Belongs to the pyruvate kinase family. {ECO:0000305}.
Subcellular Location: Plastid, chloroplast stroma {ECO:0000269 PubMed:15028209, ECO:0000269 PubMed:16207701, ECO:0000269 PubMed:17557808, ECO:0000269 PubMed:17892448, ECO:0000269 PubMed:18431481, ECO:0000269 PubMed:20061580, ECO:0000269 PubMed:20423899}.
Subunit: Oligomer of alpha and beta subunits. {ECO:0000269 PubMed:17557808}.
Tissue Specificity: Mostly expressed in seeds, and, to a lower extent, in roots, leaves (veins and trichomes), stems, inflorescences, siliques, pollen (grains and tubes) and flowers (sepals and petals). {ECO:0000269 PubMed:17557808, ECO:0000269 PubMed:17892448}.
KEGG pathways: Biosynthesis of amino acids; Carbon metabolism; Glycolysis / Gluconeogenesis
GO function: ATP binding (IEA); magnesium ion binding (IDA); potassium ion binding (IDA); pyruvate kinase activity (IDA)
GO process: glycolytic process (IEA); lipid metabolic process (IGI); response to cadmium ion (IEP); seed maturation (IMP)
GO component: chloroplast (IDA); chloroplast stroma (IDA)
Domains: Pyruvate kinase; Pyruvate kinase, C-terminal; Pyruvate kinase, active site; Pyruvate kinase, alpha/beta; Pyruvate kinase, barrel; Pyruvate kinase, beta-barrel insert domain; Pyruvate kinase-like, insert domain; Pyruvate/Phosphoenolpyruvate kinase-like domain

The entry described above is PKP-ALPHA, plastidial pyruvate kinase 1 (Arabidopsis thaliana).